TRIB2
Organism: Homo sapiens
Identifier: Q92519
Protein name: Tribbles homolog 2

Regulation collected from pathway and interaction resources:
- CREB1 (Cyclic AMP-responsive element-binding protein 1) activates TRIB2 [SPIKE; PMID 20864035]
- RPS6KB1 (Ribosomal protein S6 kinase beta-1) inhibits TRIB2 [PhosphoSite, RLIMS-P, SIGNOR, iPTMnet; PMID 24089522]
- SMURF1 (E3 ubiquitin-protein ligase SMURF1) inhibits TRIB2 [SIGNOR; PMID 24089522]
- AR (Androgen receptor) regulates transcription of TRIB2 [HTRIdb; PMID 20610535]
- CEBPA (CCAAT/enhancer-binding protein alpha) represses transcription of TRIB2 [ExTRI, NTNU.Curated, PAZAR, DoRothEA confidence D; PMID 24516045]
- E2F1 (Transcription factor E2F1) induces transcription of TRIB2 [ExTRI, NTNU.Curated; PMID 24516045]
- GLI1 (Transcription activator GLI1) induces transcription of TRIB2 [TFactS; PMID 19095649]
- NR1I2 (Nuclear receptor subfamily 1 group I member 2) induces transcription of TRIB2 [HTRI, HTRIdb, DoRothEA confidence D; PMID 19129222]
- PITX1 (Pituitary homeobox 1) represses transcription of TRIB2 [TRRUST, DoRothEA confidence D; PMID 21425961]
- TAL1 (T-cell acute lymphocytic leukemia protein 1) induces transcription of TRIB2 [ARACNe-GTEx, NTNU.Curated, PAZAR, DoRothEA confidence D; PMID 22897851]
- TCF12 (Transcription factor 12) induces transcription of TRIB2 [ExTRI, NTNU.Curated; PMID 22897851]
- TCF3 (Transcription factor E2-alpha) induces transcription of TRIB2 [ExTRI, NTNU.Curated; PMID 22897851]
- hsa-let-7c-5p targets the mRNA of TRIB2 [miRTarBase; PMID 23850892]
- hsa-miR-511-3p targets the mRNA of TRIB2 [ncRDeathDB; PMID 23071539]
- hsa-miR-511-5p targets the mRNA of TRIB2 [ncRDeathDB; PMID 23071539]
- hsa-miR-99a targets the mRNA of TRIB2 [miRTarBase; PMID 24191888]
- Phosphorylation at Ser83 by RPS6KB1 [PhosphoSite, RLIMS-P, SIGNOR; PMID 24089522]
- Binding partners, no direction known: COP1 [HINT, IntAct; PMID 32707033, 33961781, 25311538]

Intercellular roles and location: intracellular, receptor